Pentose and glucuronate interconversions in Corynebacterium striatum
Subsystem of iCstr1054FB23 (BioModels MODEL2304270001), a genome-scale metabolic model of Corynebacterium striatum. It holds 5 reactions and 2 genes.

reaction | equation | compartment | EC | gene rule | PMID
GALUi: UTP-glucose-1-phosphate uridylyltransferase (irreversible) | D-Glucose 1-phosphate + H+ + UTP → Diphosphate + UDPglucose | default | 2.7.7.64, 2.7.7.9 | I6I11_00150 | -
KG6PDC: 3-keto-L-gulonate 6-phosphate decarboxylase | 3-keto-L-gulonate-6-phosphate + H+ → CO2 + L-Xylulose 5-phosphate | default | 4.1.1.85 | - | -
X5PL3E: L-xylulose 5-phosphate 3-epimerase | L-Xylulose 5-phosphate → L-Ribulose 5-phosphate | default | 5.-.-.-, 5.1.3.22 | - | -
RBP4E: L-ribulose-phosphate 4-epimerase | L-Ribulose 5-phosphate ⇌ D-Xylulose 5-phosphate | default | 5.1.3.4 | - | -
RPE: Ribulose 5-phosphate 3-epimerase | D-Ribulose 5-phosphate ⇌ D-Xylulose 5-phosphate | default | 5.1.3.1 | I6I11_02140 | -

Genes: I6I11_00150, I6I11_02140